L-methionine biosynthesis via de novo pathway in Tolumonas auensis (strain DSM 9187 / NBRC 110442 / TA 4)

Class: Amino-acid biosynthesis

Sub-pathway: O-succinyl-L-homoserine from L-homoserine
Step 1 of 1: Homoserine O-succinyltransferase, gene metAS (Tola_2128), UniProt C4L881, EC 2.3.1.46
  L-homoserine + succinyl-CoA = O-succinyl-L-homoserine + CoA [RHEA:22008]
  Location: Cytoplasm
  Evidence for the pathway: by sequence model
